# phosphohistidine phosphatase
EC 3.9.1.3
Class: Hydrolases > Acting on phosphorus-nitrogen bonds > Acting on phosphorus-nitrogen bonds (only sub-subclass identified to date)
Systematic name: [protein]-N-phospho-L-histidine phosphohydrolase
Also called: PHPT1 (gene name); protein histidine phosphatase; PHP

## Reaction
* a [protein]-N-phospho-L-histidine + H2O = a [protein]-L-histidine + phosphate

## Reactions in KEGG
* Protein N(pi)-phospho-L-histidine + H2O <=> Protein histidine + Orthophosphate (R11258)
* Protein N(tau)-phospho-L-histidine + H2O <=> Protein histidine + Orthophosphate (R11259)

## Substrates
* [protein]-N-pros-phospho-L-histidine; [protein]-N-tele-phospho-L-histidine; H2O

## Products
* [protein]-L-histidine; phosphate

## Comment
* This eukaryotic enzyme dephosphorylates phosphorylated histidine residues within proteins and peptides. The enzyme acts on phosphate groups attached to both the pros- and tele-nitrogen atoms, but the pros- position is somewhat preferred (by a factor of two at the most) [4]. The substrate specificity depends on the amino acid sequence or structural context of the phosphohistidine in a phosphoprotein. The enzyme is also active on free phosphoramidate [1,4] and peptide-bound phospholysine [5].

## Orthologs
* phosphohistidine phosphatase (PHPT1, K01112): human PHPT1, MTMR1, MTMR2, MTMR6, MTMR7

## History
* EC 3.9.1.3 created 2016

## References
* Ek P et al. Identification and characterization of a mammalian 14-kDa phosphohistidine phosphatase. Eur J Biochem 269:5016-23 (2002) PMID:12383260
* Klumpp S et al. Protein histidine phosphatase: a novel enzyme with potency for neuronal signaling. J Cereb Blood Flow Metab 22:1420-4 (2002) PMID:12468887
* Baumer N et al. Expression of protein histidine phosphatase in Escherichia coli, purification, and determination of enzyme activity. Methods Mol Biol 365:247-60 (2007) PMID:17200567
* Attwood PV et al. Chemical phosphorylation of histidine-containing peptides based on the sequence of histone H4 and their dephosphorylation by protein histidine phosphatase. Biochim Biophys Acta 1804:199-205 (2010) PMID:19836471
* Ek P et al. Phosphohistidine phosphatase 1 (PHPT1) also dephosphorylates phospholysine of chemically phosphorylated histone H1 and polylysine. Ups J Med Sci 120:20-7 (2015) PMID:25574816
